Mitogenic signals are transduced by Ras which inhibits the retinoblastoma (Rb) protein allowing E2F and Myc to promote cell cycle progression
Apoptosis and colorectal cancer. A J M Watson. Gut. 2004 Nov;53(11):1701-1709. PMC1774275, Figure 5

Mitogenic signals are transduced by Ras which inhibits the retinoblastoma (Rb) protein allowing E2F and Myc to promote cell cycle progression. p16INK4a is a tumour suppressor whose mutation permits cyclin D dependent kinase (CDK) to inhibit Rb. High levels of E2F or Myc activates p14ARF and thereby p53 which has multiple outputs. A series of proapoptotic bcl-2 family members are stimulated and via PTEN the antiapoptotic actions of AKT are inhibited. Note that p53 can still respond to DNA damage, and therefore chemotherapy, if the Ras/Rb pathway is disabled.

Automatic matches of the figure's words to Homo sapiens gene names (unchecked): MYC, PTEN, BAX, BID, MDM2, FAS, BAD
